EC 3.4.22.68: Ulp1 peptidase (BRENDA) (part 2 of 2)
Reaction: Hydrolysis of the alpha-linked peptide bond in the sequence Gly-Gly-/-Ala-Thr-Tyr at the C-terminal end of the small ubiquitin-like modifier (SUMO) propeptide, Smt3, leading to the mature form of the protein. A second reaction involves the cleavage of an epsilon-linked peptide bond between the C-terminal glycine of the mature SUMO and the lysine epsilon-amino group of the target protein

Protein in Drosophila melanogaster: studied in [Kuo 2011]
Variants in Drosophila melanogaster: modification of recombinant proteins by SUMOylation often dramatically increases solubility and stability during expression of the fusion proteins in bacteria relative to unfused proteins. After expressing a protein as a fusion to SUMO, it is often desirable to cleave the SUMO off of the fusion protein using a SUMO-specific protease such as Ulp1. To facilitate such processing, a dual expression vector is constructed encoding two fusion proteins: one consisting of SUMO fused to Ulp1 and a second consisting of SUMO fused to a His-tagged protein of interest. The SUMOUlp1 cleaves both itself and the other SUMO fusion protein in the bacterial cells prior to lysis, and the proteins retain solubility after cleavage, method evaluation, overview [Kuo 2011]
Cloning in Drosophila melanogaster: expression of SUMO-S-GroQ fusion protein, i.e. SUMO fused to the Q domain of Drosophila melanogaster Groucho, containing sequences encoding the mature form of SUMO followed by a 6-His tag and a multiple cloning site harbouring the fused protein S-GroQ, co-expression of SUMO-fused SUMO-specific protease Ulp1 [Kuo 2011]
Purification in Drosophila melanogaster: recombinant His-tagged SUMO-S-GroQ by nickel affinity chromatography to over 95% purity, SUMO is clevaed off by co-expressed SUMO-fused SUMO-specific protease Ulp1 [Kuo 2011]
Application in Drosophila melanogaster: molecular biology (modification of recombinant proteins by SUMOylation often dramatically increases solubility and stability during expression of the fusion proteins in bacteria relative to unfused proteins. After expressing a protein as a fusion to SUMO, it is often desirable to cleave the SUMO off of the fusion protein using a SUMO-specific protease such as Ulp1. To facilitate such processing, a dual expression vector is constructed encoding two fusion proteins: one consisting of SUMO fused to Ulp1 and a second consisting of SUMO fused to a His-tagged protein of interest. The SUMO-Ulp1 cleaves both itself and the other SUMO fusion protein in the bacterial cells prior to lysis, and the proteins retain solubility after cleavage, method evaluation, overview) [Kuo 2011]
Names used in Drosophila melanogaster: SUMO-specific protease [Kuo 2011]; Ulp1 [Kuo 2011]

Protein in Kluyveromyces marxianus: studied in [Peek 2018]
Function in Kluyveromyces marxianus: physiological function (the catalytic UD domains of both Saccharomyces cerevisiae ScUlp1 and Kluyveromyces marxianus KmUlp1 show a high degree of sequence conservation, complement a Ulp1 deletion mutant in vivo, and process a SUMO precursor in vitro. Catalytically inactive recombinant fragments of the UD domains are able to efficiently bind a variety of purified SUMO isoforms and bind immobilized SUMO1 with nanomolar affinity) [Peek 2018]
Variants in Kluyveromyces marxianus: C517S (catalytically inactive) [Peek 2018]
Cloning in Kluyveromyces marxianus: expresssion in Escherichia coli [Peek 2018]

Protein in Saccharomyces cerevisiae BY4741/2: studied in [Lewicki 2015]

Protein in Kluyveromyces marxianus BY28356: studied in [Peek 2018]

References:
[Kuo 2011] Kuo, D.; Nie, M.; De Hoff, P.; Chambers, M.; Phillips, M.; Hirsch, A.M.; Courey, A.J. A SUMO-Groucho Q domain fusion protein: characterization and in vivo Ulp1-mediated cleavage (2011), Protein Expr. Purif., 76, 65-71.
[Lewicki 2015] Lewicki, M.C.; Srikumar, T.; Johnson, E.; Raught, B. The S. cerevisiae SUMO stress response is a conjugation-deconjugation cycle that targets the transcription machinery (2015), J. Proteomics, 118, 39-48.
[Peek 2018] Peek, J.; Harvey, C.; Gray, D.; Rosenberg, D.; Kolla, L.; Levy-Myers, R.; Yin, R.; McMurry, J.; Kerscher, O. SUMO targeting of a stress-tolerant Ulp1 SUMO protease (2018), PLoS ONE, 13, e0191391 .